manoalide
Homo sapiens, Comparative Toxicogenomics Database, MeSH C045673

Interactions in context:
- manoalide inhibits the reaction [Lipopolysaccharides results in increased expression of IL1B protein] (PMID 7575673)
- manoalide inhibits the reaction [Lipopolysaccharides results in increased expression of and results in increased activity of PTGS2 protein] (PMID 7575673)
- manoalide inhibits the reaction [[Lipopolysaccharides results in increased expression of and results in increased activity of PTGS2 protein] which results in increased chemical synthesis of Dinoprostone] (PMID 7575673)
- manoalide inhibits the reaction [Lipopolysaccharides results in increased expression of TNF protein] (PMID 7575673)
